MNXR116632: RXN-10993.c

Reaction: dihydroxyphenyl-5-methyloxazoline-norspermidine-2,3-dihydroxybenzoate (MNXM11390) + a dihydroxyphenyl-5-methyloxazoline-[VibF] (MNXM8547) = vibriobactin (MNXM13259) + a VibF non-ribosomal peptide synthetase (MNXM9233)
Mass and charge balanced.
Compounds:
- dihydroxyphenyl-5-methyloxazoline-norspermidine-2,3-dihydroxybenzoate (MNXM11390; metacycM:CPD-11952), C24H30N4O7, charge 0, SMILES C[C@H]1OC(C2=CC=C(O)C(O)=C2)=NC1C(=O)NCCCNCCCNC(=O)C1=C(O)C(O)=CC=C1
- a dihydroxyphenyl-5-methyloxazoline-[VibF] (MNXM8547; metacycM:CPD-11949), C25H34N4O12PS*2, charge -1, SMILES [*]N[C@@H](COP(=O)([O-])OCC(C)(C)[C@@H](O)C(=O)NCCC(=O)NCCSC(=O)C1N=C(C2=C(O)C(O)=CC=C2)OC1C)C([*])=O
- vibriobactin (MNXM13259; chebi:9973), C35H39N5O11, charge 0, SMILES C[C@@H]1OC(C2=C(O)C(O)=CC=C2)=N[C@H]1C(=O)NCCCN(CCCNC(=O)C1=CC=CC(O)=C1O)C(=O)[C@H]1N=C(C2=CC=CC(O)=C2O)O[C@@H]1C
- a VibF non-ribosomal peptide synthetase (MNXM9233; metacycM:VibF), C14H25N3O8PS*2, charge -1, SMILES [*]N[C@@H](COP(=O)([O-])OCC(C)(C)[C@@H](O)C(=O)NCCC(=O)NCCS)C([*])=O

The same reaction in each source database:
- MetaCyc RXN-10993: a dihydroxyphenyl-5-methyloxazoline-[VibF] + dihydroxyphenyl-5-methyloxazoline-norspermidine-2,3-dihydroxybenzoate => vibriobactin + a VibF non-ribosomal peptide synthetase
- ModelSEED rxn21292 (RXN-10993.c): dihydroxyphenyl-5-methyloxazoline-VibF + DHP-mOx-NS-DHB = H+ + Vibriobactin + VibF
